Vitiligo: An Autoimmune Skin Disease and its Immunomodulatory Therapeutic Intervention
Vitiligo: An Autoimmune Skin Disease and its Immunomodulatory Therapeutic Intervention. Wei-Ling Chang, et al. Front Cell Dev Biol. 2021;9:797026. PMC8712646, F1

Vitiligo pathogenesis and currently available treatments for vitiligo. (A) Pathologies of vitiligo. In vitiligo, melanocytes are more susceptible to oxidative stress, which in turn targets antigens to nearby dendritic cells and induces their maturation into efficient antigen-presenting cells. Upon endogenous or exogenous stress, NK cells produce IFN-γ that induces the production of chemokines. Binding of IFN-γ to its receptor activates the JAK/STAT pathway and leads to T-cell recruitment and function, which induces melanocyte apoptosis. Established vitiligo is maintained by TRM cells, which remain long-lived in the skin through IL-15–dependent signaling. (B) Immunomodulated therapeutic intervention in vitiligo. Immunomodulatory therapies are currently available treatments for vitiligo, including the increase of Treg cells to neutralize effector CD8+ T-cell function, small molecule–targeted drugs of JAK inhibitors to block IFN-γ–CXCR3–CXCL9/10 signaling axis, and anti-CD122 antibody (IL-15 receptor subunit) to decrease IFN-γ production and deplete autoreactive CD8+ TRM cells. DC, dendritic cells; NK, natural killer cells; TRM, skin-resident memory T cells; JAK, Janus kinase; IFN-γ, interferon-gamma; CXCL, chemokine (C-X-C motif) ligand; CXCR, chemokine (C-X-C motif) receptor; STAT, signal transducer and activator of transcription; Treg, regulatory T cells; IL-2, interleukin 2; IL-15, interleukin 15; TNFR2, tumor necrosis factor receptor 2.

Automatic matches of the figure's words to Homo sapiens gene names (unchecked): NOTCH1, IL2, CXCL9, CXCL10, CXCR3, JAK1, JAK2
Automatic matches of the figure's words to Mus musculus gene names (unchecked): Notch1, Il2, Cxcl9, Cxcl10, Cxcr3, Jak1, Jak2, trm
